Trifluridine
Mus musculus, Comparative Toxicogenomics Database, MeSH D014271

Effects on cell and tissue processes:
- Trifluridine results in increased negative regulation of hh target transcription factor activity, in NIH 3T3 Cells (PMID 30818834)
